Synthetic Lethality in 2 different environmental contexts
A network-based approach to integrate nutrient microenvironment in the prediction of synthetic lethality in cancer metabolism. Iñigo Apaolaza, et al. PLoS Comput Biol. 2022 Mar;18(3):e1009395. PMC8947600, F1

(a) Example metabolic network under Culture Medium 1 (CM1). We have 5 reactions (rE1, r1, r2, r3, r4), 4 metabolites (M1, A, B, C) and 3 genes (g1, g2, g3). rE1 is an input exchange reaction and represents the availability of M1; (b) g1 and g2 are synthetic lethals under CM1. (c) If g2 is not active (red dotted line), the inhibition of g1 is essential under CM1. (d) Example metabolic network under Culture Medium 2 (CM2). With respect to the metabolic network in (a), we have 2 additional reactions (rE2, r5) and 1 additional metabolite (M2). rE2 is an input exchange reaction and represents the availability of M2; (e) g1 and g2 are not synthetic lethal under CM2 due to the alternative pathway via M2 degradation (in green). (f) The inhibition of g1 and g2 and deprivation of M2 in the metabolic network from (d) renders cellular proliferation impossible. (g) gMCSs and ngMCSs for CM1 and CM2. Gray dotted lines stand for not active/not present reactions/metabolites.
